EndMT-associated mechanisms and therapeutic targets in CAVD
Calcific aortic valve disease: can targeting endothelial-mesenchymal transition be a new alternative to surgery?—a narrative review. Chao Song, et al. Cardiovasc Diagn Ther. 2026 Feb 11;16(1). PMC12973081, F1

EndMT-associated mechanisms and therapeutic targets in CAVD. (A) Valve anatomy. Tricuspid aortic valve structure is illustrated, showing the RCC, LCC, and NCC, together with the endothelial monolayer on the surface of valve leaflets and the cross-sectional organization of vascular endothelial cells. (B) EndMT main pathway. Disturbed shear stress, extracellular matrix cues, and inflammatory stimulation activate TGF-β/Smad, ERK1/2, and NF-κB pathways, promoting endothelial cells to undergo EndMT and transform into mesenchymal-like cells, characterized by increased α-SMA and vimentin expression. (C) Therapeutic targets. Upstream interventions targeting shear stress and inflammation, core pathway inhibitors (including TGF-β, Notch, and Wnt signaling), and downstream anti-fibrotic strategies offer potential therapeutic approaches to modulate EndMT and prevent CAVD progression. AGE, advanced glycosylation end product; CAVD, calcific aortic valve disease; ECM, extracellular matrix; EndMT, endothelial-mesenchymal transition; ERK1/2, extracellular signal-regulated kinase 1/2; LCC, left coronary cusp; NCC, non-coronary cusp; NF-κB, nuclear factor kappa B; RCC, right coronary cusp; TGF-β/1, transforming growth factor β/1; VEC, valve endothelial cell; α-SMA, α-smooth muscle actin

Automatic matches of the figure's words to Homo sapiens gene names (unchecked): SLC12A3, SNORD118, XRCC1, PBRM1, TGFB1, TGFB2, TGFB3, MAPK1, MAPK3, WNT1, WNT2, WNT2B, WNT3, WNT3A, WNT4, WNT6, WNT7A, WNT7B, WNT8A, WNT8B, WNT9A, WNT9B, WNT10A, WNT10B, WNT11, WNT16, WNT5A, WNT5B, NOTCH1, NOTCH2, NOTCH3, NOTCH4, ACTA1
